Schematic illustration of the CRC-derived exosome mechanisms for CRC metastasis
Metastasis organotropism in colorectal cancer: advancing toward innovative therapies. Kai He, et al. J Transl Med. 2023;21(1):612. PMC10493031, F3

A schematic illustration of the CRC-derived exosome mechanisms for CRC metastasis. CRC-derived exosomes represent extracellular vesicles produced by CRC cells that transport various substances such as nucleic acids, proteins, lipids, and metabolites throughout the tumor microenvironment. These exosomes play a pivotal role in the formation of PMNs. Primary tumor cells release exosomes that can disseminate to distant metastatic sites and modulate local cells within the pre-metastatic microenvironment through diverse signaling pathways, such as upregulation of pro-inflammatory gene expression and immunosuppressive cytokine secretion. Moreover, these exosomes also participate in regulating the immune response, promoting increased angiogenesis, and facilitating cellular epithelial-mesenchymal transition (EMT). Their involvement is particularly prominent in liver, lung, and peritoneal metastases. In these metastatic sites, exosomes act as crucial mediators between cancer cells and the surrounding microenvironment, thereby facilitating the reorganization of the secondary site to enable successful tumor colonization

Automatic matches of the figure's words to Homo sapiens gene names (unchecked): CXCR4, CD9, SRC, BTG2, CD81, CXCL16, RHOA, CD63, HGF, MIR1246, SMAD2, SMAD3, SMAD4, CD44, ADAM17
